AOAH (Homo sapiens): relations recorded in Comparative Toxicogenomics Database
Gene-to-gene relations here were derived automatically, often by joining two papers through a shared chemical. They need not mean that one gene acts on the other.

AOAH has its expression controlled by NOG [PMID 27188386].
AOAH is affected by 4,4'-sulfonyldiphenol [PMID 31601247]; Aflatoxin B2 alpha [PMID 30157460]; Arsenic [PMID 25304211]; Resveratrol [PMID 23557933]; aflatoxin B1 [PMID 27153756, 30157460]; all-trans-retinoic acid [PMID 33167477]; benzo[a]pyrene [PMID 27901495, 30157460]; diuron [PMID 35967413]; dorsomorphin [PMID 27188386]; hydralazine [PMID 17183730]; nickel atom [PMID 24768652, 25583101]; sodium arsenite [PMID 28589171]; trichostatin A [PMID 24935251]; valproic acid [PMID 17183730, 23179753, 26272509, 27188386]; vorinostat [PMID 26272509, 27188386].